cell division protein FtsA (ftsA, PA4408)

Organism: Pseudomonas aeruginosa PAO1
Location: Cytoplasmic
General function: cell cycle
Specific function: protein binding